RMP1 (SGD:S000004135)
GO-CAM causal activity model. Organism: Saccharomyces cerevisiae S288C.

Annotated activities:
- RMP1 acts in maturation of 5.8S rRNA from tricistronic rRNA transcript (SSU-rRNA, 5.8S rRNA, LSU-rRNA) [mutant phenotype: PMID 15637077]
- RMP1 acts in nuclear-transcribed mRNA catabolic process, RNase MRP-dependent (input CLB2) [direct assay: PMID 14729943]
- RMP1 has rRNA primary transcript binding [direct assay: PMID 17881380]
Other statements:
- RMP1 (located in cytoplasm) [high throughput direct assay: PMID 14562095]
- RMP1 (located in nucleolus) [high throughput direct assay: PMID 14690591]
- RMP1 (located in nucleus) [high throughput direct assay: PMID 14562095]
- RMP1 (part of ribonuclease MRP complex) [physical interaction: PMID 17881380]